MNXR133998: reaction in the MetaNetX namespace

Reaction: N-Succinyl-D-aspartate = N-Succinyl-L-aspartate
Not balanced or not checked.
EC numbers: 5.1.1

The same reaction in each source database:
- SABIO-RK 9786: N-Succinyl-L-aspartate = N-Succinyl-D-aspartate
